AGPS-GNPAT complex

Organism: Homo sapiens

Subunits:
Alkyldihydroxyacetonephosphate synthase, peroxisomal (AGPS, UniProt O00116), EC 2.5.1.26. 1-acyl-glycerone 3-phosphate + a long-chain alcohol = an alkyl-glycerone 3-phosphate + a long-chain acid anion
Dihydroxyacetone phosphate acyltransferase (GNPAT, UniProt O15228), EC 2.3.1.42